CHD4: pathway-derived functional interactions
Reactome functional interaction network. Organism: Homo sapiens.

- CHD4 acts on [activation] TAF1A, TAF1B, TAF1C, TAF1D, TBP, UBTF.
- CHD4 acts on [catalysis, same complex, shared input] H3-3A, H3C1, H3C15, H4C1.
- CHD4 inhibits (-) and is acted on by [activation, inhibition, same complex, shared input] EBF2, HNRNPU.
- CHD4 inhibits (-) and is acted on by [activation, inhibition] ATF2, EGR1, MAF1, PPARG, PPARGC1A, RXRA, TP53.
- CHD4 is acted on by [activation, same complex, shared input] EGR2.
- CHD4 is acted on by [expression control] CTCF, RAD21.
- CHD4 is functionally linked, without direction, to [same complex, same reaction, shared input] CHD3, HDAC1, HDAC2, MBD3, MTA2, RBBP4, RBBP7, ZNF423.
- CHD4 is functionally linked, without direction, to [same complex, same reaction] MTA1, MTA3.
- CHD4 is functionally linked, without direction, to [same complex, shared input] ACTB, ACTL6A, ARID1A, ARID1B, BCL7A, BCL7B, BCL7C, C19ORF84, DNMT3A, DNMT3L, DPF1, DPF2, DPF3, EHMT2, ERCC6, GATA1, GATAD2A, GATAD2B, MBD2, MBD3L2, NAB2, PIWIL4, SALL4, SMARCA2, SMARCA4, SMARCB1, SMARCC1, SMARCC2, SMARCD1, SMARCD2, SMARCD3, SMARCE1, SPOCD1, SS18, SS18L1, TRIM28, TTF1, ZFPM1, ZNF93.
- CHD4 is functionally linked, without direction, to [same complex] NY-CO-41.
- CHD4 is functionally linked, without direction, to [same reaction] ARID4A, ARID4B, BRMS1, HDAC3, HDAC5, HDAC7, HMG20B, JUN, KDM1A, MECOM, NR2E1, PHF21A, RCOR1, REST, SAP18, SAP30, SAP30L, SNAI1, SNAI2, SUDS3.
- CHD4 is functionally linked, without direction, to [shared input] PRMT5, WDR77.